EC 2.3.1.191: UDP-3-O-(3-hydroxymyristoyl)glucosamine N-acyltransferase (BRENDA) (part 1 of 2)
Reaction: (3R)-3-hydroxytetradecanoyl-[acyl-carrier protein] + UDP-3-O-[(3R)-3-hydroxytetradecanoyl]-alpha-D-glucosamine = UDP-2-N,3-O-bis[(3R)-3-hydroxytetradecanoyl]-alpha-D-glucosamine + a holo-[acyl-carrier protein]
Class: Transferases > Acyltransferases > Transferring groups other than aminoacyl groups
Synonyms: acyl-ACP:UDP-3-O-(3-hydroxyacyl)-GlcN N-acyltransferase, acyltransferase LpxD, CtLpxD, EcLpxD, firA, La0512, LpxD, LpxD1, Lpxd2, PA3646, UDP-3-O-(R-3-hydroxyacyl)-glucosamine acyltransferase, UDP-3-O-acyl-glucosamine N-acyltransferase
BRENDA pathways: lipid A biosynthesis
MetaCyc pathways: lipid IVA biosynthesis (2,3-diamino-2,3-dideoxy-D-glucopyranose-containing); lipid IVA biosynthesis (E. coli); lipid IVA biosynthesis (H. pylori); lipid IVA biosynthesis (P. gingivalis); lipid IVA biosynthesis (P. putida); lipid IVA biosynthesis (Vibrio cholerae serogroup O1 El Tor); lipid IVA biosynthesis (generic)
KEGG pathways: Lipopolysaccharide biosynthesis

Protein:
- Escherichia coli, Porphyromonas gingivalis, Francisella tularensis subsp. novicida [Vaara 1999, Bartling 2008, Bainbridge 2008, Kelly 1993, Jenkins 2014, Emiola 2014, Yun 2017]
- gene lpxD; Escherichia coli [Jenkins 2012]
- genes lpxD1 and lpxD2; Francisella tularensis subsp. novicida, Francisella tularensis subsp. novicida U112 [Li 2012]
- serovar Manilae; Leptospira interrogans, Leptospira interrogans L495 [Eshghi 2015]
- lpxD (B0VMV2); Acinetobacter baumannii, Acinetobacter baumannii SDF [Badger 2013]
- lpxD (P0CD76); Chlamydia trachomatis [Buetow 2007]
- lpxD (P21645); Escherichia coli [Bartling 2009, Masoudi 2014]
- lpxD (P32203) (about half of the LpxD protein is made of hexad repeats (26 repeating hexapeptides). The lpxD gene from Yersinia enterocolitica is sequenced and the deduced amino acid sequence is compared with the lpxD sequences of Escherichia coli and Salmonella typhimurium. The hexapeptide repeat pattern is a very conservative property of these enzymes. Even though the overall homology between the proteins is 58%, the homology in the first residue of each hexapeptide is 100%); Yersinia enterocolitica [Vuorio 1994]
- lpxD (P95377); Neisseria meningitidis [Steeghs 1997]
- lpxD (Q02RB8); Pseudomonas aeruginosa, Pseudomonas aeruginosa UCBPP-PA14 [Alshalchi 2015]
- lpxD (Q9HXY6); Pseudomonas aeruginosa [Badger 2011, Yeom 2013]
- LPXD1 (F4JGP6) (AtlpxD1; gene AtlpxD1); Arabidopsis thaliana, Arabidopsis thaliana Col-0 [Li 2011]
- lpxD2 (Q5ZRD8), lpxD (Q5ZY64) (lpxD2 (Q5ZRD8): Legionella pneumophila is unique among a number of bacteria in containing multiple paralogues of LpxD; lpxD (Q5ZY64): Legionella pneumophila is unique among a number of bacteria in containing multiple paralogues of LpxD); Legionella pneumophila [Albers 2007]
- Q0P6M7; Escherichia coli [Ma 2019]

Natural substrates and products:
- (3R)-3-hydroxyarachidonoyl-[acyl-carrier protein] + UDP-3-O-((3R)-3-hydroxymyristoyl)-alpha-D-glucosamine -> UDP-2-N-((3R)-3-hydroxyarachidonoyl)-3-O-((3R)-3-hydroxymyristoyl)-alpha-D-glucosamine + holo-[acyl-carrier protein] (the external layer of the Gram-negative bacterial outer membrane is primarily composed of a protective, selectively permeable lipopolysaccharide. The biosynthesis of lipopolysaccharide relies on UDP-3-O-acyl-glucosamine N-acyltransferase (LpxD), which transfers 3-hydroxy-arachidonic acid from acyl carrier protein to the 2' amine of UDP-3-O-myristoyl glucosamine. CtLpxD is expected to utilize R-3-hydroxyarachidonoyl-[acyl-carrier protein] and UDP-3-O-(myristoyl)-R-D-glucosamine, based on the predominant molecular species of Chlamydia trachomatis lipid A. This proposal is not validated by in vitro assays); Chlamydia trachomatis [Buetow 2007]
- (3R)-3-hydroxymyristoyl-[acyl-carrier protein] + UDP-3-O-((3R)-3-hydroxymyristoyl)-alpha-D-glucosamine -> UDP-2,3-bis((3R)-3-hydroxymyristoyl)-alpha-D-glucosamine + holo-[acyl-carrier protein] (a comparison of the lipid A structures shows that in Escherichia coli and Neisseria meningitidis, LpxD can be expected to have the same specificity, both adding 3-hydroxymyristoyl chains); Neisseria meningitidis [Steeghs 1997]
- (3R)-3-hydroxymyristoyl-[acyl-carrier protein] + UDP-3-O-((3R)-3-hydroxymyristoyl)-alpha-D-glucosamine -> UDP-2,3-bis((3R)-3-hydroxymyristoyl)-alpha-D-glucosamine + holo-[acyl-carrier protein] (since only (R)-3-hydroxymyristate is found at the 2,3,2, and 3 positions of Escherichia coli lipid A, it is reassuring that both Escherichia coli acyltransferases display extraordinary specificity for (R)-3-hydroxymyristoyl-[acyl-carrier protein]); Escherichia coli [Kelly 1993]
- (3R)-3-hydroxymyristoyl-[acyl-carrier protein] + UDP-3-O-((3R)-3-hydroxymyristoyl)-alpha-D-glucosamine -> UDP-2,3-bis(3-hydroxymyristoyl)-alpha-D-glucosamine + holo-[acyl-carrier protein] (third step of lipid A biosynthesis); Escherichia coli [Bartling 2008]
- (3R)-3-hydroxymyristoyl-[acyl-carrier protein] + UDP-3-O-[(3R)-3-hydroxymyristoyl]-alpha-D-glucosamine => UDP-2,3-bis[O-(3R)-3-hydroxymyristoyl]-alpha-D-glucosamine + a holo-[acyl-carrier protein]; Escherichia coli, Arabidopsis thaliana, Arabidopsis thaliana Col-0, Francisella tularensis subsp. novicida, Francisella tularensis subsp. novicida U112 [Jenkins 2012, Li 2011, Li 2012]

Substrates and products:
- His247 and His284 contribute to a mechanism involving nucleophilic attack by the amine of one substrate on the carbonyl carbon of an acyl carrier protein thioester conjugate; Chlamydia trachomatis [Buetow 2007]
- R-3-hydroxylauroyl-methylphosphopantetheine is a very poor substrate. The specific activity, measured at either 0.01 mM or 1 mM (3R)-3-hydroxylauroylmethylphosphopantetheine as the acyl donor, is more than 100fold lower than with 0.01 mM (3R)-3-hydroxymyristoyl-[acyl-carrier protein]; Escherichia coli [Bartling 2008]
- both LpxA and LpxD, from Escherichia coli are also able to incorporate odd-chain fatty acids into lipid A when grown in the presence of 1% propionic acid. When grown on 1% propionic acid lipid A also contains the odd-chain fatty acids tridecanoic acid (C13), pentadecanoic acid (C15), hydroxy tridecanoic acid (C13OH), and hydroxy pentadecanoic acid (C15OH). Escherichia coli lipid A acyltransferases do not have an absolute specificity for 14-carbon hydroxy fatty acids but can transfer fatty acids differing by one carbon unit if the fatty acid substrates are available; Escherichia coli [Bainbridge 2008]
- fluorescent enzyme assay, method optimization, overview; Escherichia coli [Jenkins 2012]
- lipid A from strains expressing either of the Porphyromonas gingivalis transferases contains 16-carbon hydroxy fatty acids in addition to the normal Escherichia coli 14-carbon hydroxy fatty acids, demonstrating that these acyltransferases display a relaxed acyl chain length specificity. Both LpxA and LpxD, from either Escherichia coli or Porphyromonas gingivalis are also able to incorporate odd-chain fatty acids into lipid A when grown in the presence of 1% propionic acid. The relaxed specificity of the Porphyromonas gingivalis lipid A acyltransferases and the substrate availability account for the lipid A structural clusters that differ by 14 mass units observed in Porphyromonas gingivalis lipopolysaccharide preparations; Porphyromonas gingivalis [Bainbridge 2008]
- ordered-sequential reaction mechanism. Acyl-ACP binds first to free LpxD forming a binary complex. ACP associates with the ACP-recognition domain and the acyl-4'-phosphopantetheine group packs into the hydrophobic N-channel. UDP-acyl-GlcN binds next, which initiates acyl transfer. In the ternary product complex, the 4'-phosphopantetheine arm of hydrolysed-acyl-ACP completely encloses the reaction chamber, blocking UDP-diacyl-GlcN from leaving. By moving the 4'-phosphopantetheine group towards Met 290, the catalytic chamber opens up. This motion drives the eventual release of UDP-diacyl-GlcN and triggers conformational changes downstream of helix-II leading to holo-ACP dissociation; Escherichia coli [Masoudi 2014]
- (3R)-3-hydroxymyristoyl-[acyl-carrier protein] + UDP-3-O-((3R)-3-hydroxymyristoyl)-alpha-D-glucosamine -> UDP-2,3-bis((3R)-3-hydroxymyristoyl)-alpha-D-glucosamine + holo-[acyl-carrier protein] (myristoyl-[acyl-carrier protein] does not serve as an acyl donor for the overproduced UDP-3-O-((R)-3-hydroxymyristoyl)-GlcN N-acyltransferase); Escherichia coli [Kelly 1993]
- (3R)-3-hydroxymyristoyl-[acyl-carrier protein] + UDP-3-O-((3R)-3-hydroxymyristoyl)-alpha-D-glucosamine -> UDP-2,3-bis(3-hydroxymyristoyl)-alpha-D-glucosamine + holo-[acyl-carrier protein] (compulsory ordered mechanism in which (3R)-3-hydroxymyristoyl-[acyl-carrier protein] binds prior to UDP-3-O-((3R)-3-hydroxymyristoyl)-alpha-D-glucosamine. The product, UDP-2,3-diacylglucosamine, dissociates prior to acyl-carrier protein); Escherichia coli [Bartling 2008]
- (3R)-3-hydroxymyristoyl-[acyl-carrier protein] + UDP-3-O-[(3R)-3-hydroxymyristoyl]-alpha-D-glucosamine => UDP-2,3-bis[O-(3R)-3-hydroxymyristoyl]-alpha-D-glucosamine + a holo-[acyl-carrier protein] (the LpxD1 enzyme adds a 3-OH C18 acyl group at 37 °C (host), whereas the LpxD2 enzyme adds a 3-OH C16 acyl group at 18 °C (environment)); Francisella tularensis subsp. novicida, Francisella tularensis subsp. novicida U112 [Li 2012]
- (R,S)-3-hydroxymyristoyl-[acyl-carrier protein] + UDP-3-O-((3R)-3-hydroxymyristoyl)-alpha-D-glucosamine -> UDP-2,3-bis((3R)-3-hydroxymyristoyl)-alpha-D-glucosamine + holo-[acyl-carrier protein] (wild-type LpxD prefers (R,S)-3-hydroxymyristoyl-[acyl-carrier protein] over (R,S)-3-hydroxypalmitoyl-[acyl-carrier protein] by a factor of 3, whereas the M290A mutant has the opposite selectivity); Escherichia coli [Bartling 2009]
- (R,S)-3-hydroxypalmitoyl-[acyl-carrier protein] + UDP-3-O-((3R)-3-hydroxymyristoyl)-alpha-D-glucosamine -> UDP-2,3-bis((3R)-3-hydroxymyristoyl)-alpha-D-glucosamine + holo-[acyl-carrier protein] (wild-type LpxD prefers (R,S)-3-hydroxymyristoyl-[acyl-carrier protein] over (R,S)-3-hydroxypalmitoyl-[acyl-carrier protein] by a factor of 3, whereas the M290A mutant has the opposite selectivity); Escherichia coli [Bartling 2009]

Activators (+):
- LpxD does not require the presence of a detergent for catalytic activity because the critical micelle concentrations of its substrates are likely to be above 0.1 mM; Escherichia coli [Bartling 2008]

Inhibitors (-):
- divalent cations inhibit (3R)-3-hydroxymyristoyl-[acyl-carrier protein]-dependent acylation but not (3R)-3-hydroxylauroylmethylphosphopantetheine-dependent acylation, indicating that the acidic recognition helix of (3R)-3-hydroxymyristoyl-[acyl-carrier protein] contributes to binding; Na+ and K+ ions do not inhibit LpxD activity; Escherichia coli [Bartling 2008]
- (3R)-3-hydroxylauroyl-methylphosphopantetheine (competitive inhibitor with respect to UDP-3-O-((3R)-3-hydroxymyristoyl)-alpha-D-glucosamine and an uncompetitive inhibitor with respect to (3R)-3-hydroxymyristoyl-[acyl-carrier protein]); Escherichia coli [Bartling 2008]
- (3R)-3-hydroxylauroylmethylphosphopantetheine (uncompetitive inhibitor against (3R)-3-hydroxymyristoyl-[acyl-carrier protein] and a competitive inhibitor against UDP-3-O-((3R)-3-hydroxymyristoyl)-alpha-D-glucosamine); Escherichia coli [Bartling 2008]
- (3R)-3-hydroxymyristoyl-[acyl-carrier protein]; Escherichia coli [Bartling 2008]
- 4-(2-chlorophenyl)-3-hydroxy-7,7-dimethyl-2-phenyl-7,8-dihydro-2H-pyrazolo[3,4-b]quinolin-5(6H)-one; Escherichia coli [Ma 2019]
- acyl-carrier protein (competitive inhibitor with respect to (3R)-3-hydroxymyristoyl-[acyl-carrier protein] and a noncompetitive inhibitor with respect to UDP-3-O-((3R)-3-hydroxymyristoyl)-alpha-D-glucosamine); Escherichia coli [Bartling 2008]
- Ca2+ (inhibition is overcome by the addition of excess (3R)-3-hydroxymyristoyl-[acyl-carrier protein]); Escherichia coli [Bartling 2008]
- Mg2+; Escherichia coli [Bartling 2008]
- RJPXD33 (i.e. TNLYMLPKWDIP, peptide inhibitor, binds to both UDP-N-acetylglucosamine acyltransferase (LpxA, EC 2.3.1.129) and UDP-3-O-(acyl)-glucosamine acyltransferase. Comparison with binding to LpxA suggests overlap with the acyl-phosphopantetheine arm of acyl-ACP, thereby inhibiting acyl-ACP from binding to LpxD. RJPXD33 binds to LpxD without the prior binding of other ligands); Escherichia coli [Jenkins 2014]
- TNLYMLPKWDIP-NH2 (i.e. peptide RJPXD33); Escherichia coli [Ma 2019]
- UDP-2-N-((3R)-3-hydroxymyristoyl)-alpha-D-glucosamine (noncompetitive inhibitor against both substrates); Escherichia coli [Bartling 2008]

Ki:
- 0.0043 mM for (3R)-3-hydroxymyristoyl-[acyl-carrier protein] (pH 7.5, 30°C); Escherichia coli [Bartling 2008]
- 0.006 mM for UDP-2-N-((3R)-3-hydroxymyristoyl)-alpha-D-glucosamine (pH 7.5, 30°C, noncompetitive inhibition against (R)-3-hydroxymyristoyl-[acyl-carrier protein]); Escherichia coli [Bartling 2008]
- 0.0094 mM for UDP-2-N-(R-3-hydroxymyristoyl)-alpha-D-glucosamine (pH 7.5, 30°C, noncompetitive inhibition against UDP-3-O-((3R)-3-hydroxymyristoyl)-alpha-D-glucosamine); Escherichia coli [Bartling 2008]
- 0.048 mM for acyl-carrier protein (pH 7.5, 30°C, competitive inhibition with respect to (R)-3-hydroxymyristoyl-[acyl-carrier protein]); Escherichia coli [Bartling 2008]
- 0.139 mM for acyl-carrier protein (pH 7.5, 30°C, noncompetitive inhibitionr with respect to UDP-3-O-(R-3-hydroxymyristoyl)-alpha-D-glucosamine); Escherichia coli [Bartling 2008]
- 0.39 mM for (3R)-3-hydroxylauroyl-methylphosphopantetheine (pH 7.5, 30°C, competitive inhibition with respect to UDP-3-O-((3R)-3-hydroxymyristoyl)-alpha-D-glucosamine); Escherichia coli [Bartling 2008]
- 0.69 mM for (3R)-3-hydroxylauroyl-methylphosphopantetheine (pH 7.5, 30°C, uncompetitive inhibition with respect to (3R)-3-hydroxymyristoyl-[acyl-carrier protein]); Escherichia coli [Bartling 2008]

IC50:
- 0.42 mM for Ca2+ (pH 7.5, 30°C); Escherichia coli [Bartling 2008]
- 1.41 mM for Mg2+ (pH 7.5, 30°C); Escherichia coli [Bartling 2008]

KM:
- steady-state kinetic analysis; Escherichia coli [Bartling 2008]
- 0.00084 mM for UDP-3-O-((3R)-3-hydroxymyristoyl)-alpha-D-glucosamine (pH 7.5, 30°C, mutant enzyme H239A); Escherichia coli [Bartling 2008]
- 0.0013 mM for UDP-3-O-((3R)-3-hydroxymyristoyl)-alpha-D-glucosamine (pH 8.0, 30°C); Escherichia coli [Kelly 1993]
- 0.0017 mM for (3R)-3-hydroxymyristoyl-[acyl-carrier protein] (pH 7.5, 30°C, mutant enzyme H276A); Escherichia coli [Bartling 2008]
- 0.0019 mM for (3R)-3-hydroxymyristoyl-[acyl-carrier protein] (pH 8.0, 30°C); Escherichia coli [Kelly 1993]
- 0.0032 mM for (3R)-3-hydroxymyristoyl-[acyl-carrier protein] (pH 7.5, 30°C, wild-type enzyme); Escherichia coli [Bartling 2008]
- 0.0034 mM for (3R)-3-hydroxymyristoyl-[acyl-carrier protein] (pH 7.5, 30°C, mutant enzyme H239A); Escherichia coli [Bartling 2008]
- 0.0035 mM for (3R)-3-hydroxymyristoyl-[acyl-carrier protein] (pH 7.5, 30°C, mutant enzyme F41A); Escherichia coli [Bartling 2008]
- 0.0036 mM for UDP-3-O-((3R)-3-hydroxymyristoyl)-alpha-D-glucosamine (pH 7.5, 30°C, mutant enzyme R293A); Escherichia coli [Bartling 2008]
- 0.0038 mM for (3R)-3-hydroxymyristoyl-[acyl-carrier protein] (pH 7.5, 30°C, mutant enzyme K194A); Escherichia coli [Bartling 2008]
- 0.004-0.012 mM for UDP-3-O-[(3R)-3-hydroxymyristoyl]-alpha-D-glucosamine (pH 8.0, 25°C, recombinant His6-tagged LpxD); Escherichia coli [Jenkins 2012]
- 0.0042 mM for UDP-3-O-((3R)-3-hydroxymyristoyl)-alpha-D-glucosamine (pH 7.5, 30°C, mutant enzyme Q236A); Escherichia coli [Bartling 2008]
- 0.005 mM for (3R)-3-hydroxymyristoyl-[acyl-carrier protein] (pH 7.5, 30°C, mutant enzyme Y47A); Escherichia coli [Bartling 2008]
- 0.0056 mM for UDP-3-O-((3R)-3-hydroxymyristoyl)-alpha-D-glucosamine (pH 7.5, 30°C, mutant enzyme K194A); Escherichia coli [Bartling 2008]
- 0.0063 mM for UDP-3-O-((3R)-3-hydroxymyristoyl)-alpha-D-glucosamine (pH 7.5, 30°C, mutant enzyme H276A); Escherichia coli [Bartling 2008]
- 0.0071 mM for UDP-3-O-((3R)-3-hydroxymyristoyl)-alpha-D-glucosamine (pH 7.5, 30°C, mutant enzyme K46A); Escherichia coli [Bartling 2008]
- 0.0078 mM for UDP-3-O-((3R)-3-hydroxymyristoyl)-alpha-D-glucosamine (pH 7.5, 30°C, mutant enzyme Y47A); Escherichia coli [Bartling 2008]
- 0.012 mM for (3R)-3-hydroxymyristoyl-[acyl-carrier protein] (pH 7.5, 30°C, mutant enzyme K46A); Escherichia coli [Bartling 2008]
- 0.013 mM for (3R)-3-hydroxymyristoyl-[acyl-carrier protein] (pH 7.5, 30°C, mutant enzyme N233A); Escherichia coli [Bartling 2008]
- 0.013 mM for (3R)-3-hydroxymyristoyl-[acyl-carrier protein] (pH 7.5, 30°C, mutant enzyme Q236A); Escherichia coli [Bartling 2008]
- 0.028 mM for UDP-3-O-((3R)-3-hydroxymyristoyl)-alpha-D-glucosamine (pH 7.5, 30°C, mutant enzyme N233A); Escherichia coli [Bartling 2008]
- 0.047 mM for (3R)-3-hydroxymyristoyl-[acyl-carrier protein] (pH 7.5, 30°C, mutant enzyme D232A); Escherichia coli [Bartling 2008]
- 0.067 mM for UDP-3-O-((3R)-3-hydroxymyristoyl)-alpha-D-glucosamine (pH 7.5, 30°C, mutant enzyme D232A); Escherichia coli [Bartling 2008]
- 0.073 mM for UDP-3-O-((3R)-3-hydroxymyristoyl)-alpha-D-glucosamine (pH 7.5, 30°C, mutant enzyme F41A); Escherichia coli [Bartling 2008]
- 0.074 mM for (3R)-3-hydroxymyristoyl-[acyl-carrier protein] (pH 7.5, 30°C, mutant enzyme R293A); Escherichia coli [Bartling 2008]

kcat:
- steady-state kinetic analysis; Escherichia coli [Bartling 2008]
- 0.032 s-1 for (3R)-3-hydroxymyristoyl-[acyl-carrier protein] (pH 7.5, 30°C, mutant enzyme H239A); Escherichia coli [Bartling 2008]
- 0.032 s-1 for UDP-3-O-((3R)-3-hydroxymyristoyl)-alpha-D-glucosamine (pH 7.5, 30°C, mutant enzyme H239A); Escherichia coli [Bartling 2008]
- 0.73 s-1 for (3R)-3-hydroxymyristoyl-[acyl-carrier protein] (pH 7.5, 30°C, mutant enzyme H276A); Escherichia coli [Bartling 2008]
- 0.73 s-1 for UDP-3-O-((3R)-3-hydroxymyristoyl)-alpha-D-glucosamine (pH 7.5, 30°C, mutant enzyme H276A); Escherichia coli [Bartling 2008]
- 1.4 s-1 for (3R)-3-hydroxymyristoyl-[acyl-carrier protein] (pH 7.5, 30°C, mutant enzyme N233A); Escherichia coli [Bartling 2008]
- 1.4 s-1 for UDP-3-O-((3R)-3-hydroxymyristoyl)-alpha-D-glucosamine (pH 7.5, 30°C, mutant enzyme N233A); Escherichia coli [Bartling 2008]
- 1.9 s-1 for (3R)-3-hydroxymyristoyl-[acyl-carrier protein] (pH 7.5, 30°C, mutant enzyme D232A); Escherichia coli [Bartling 2008]
- 1.9 s-1 for UDP-3-O-((3R)-3-hydroxymyristoyl)-alpha-D-glucosamine (pH 7.5, 30°C, mutant enzyme D232A); Escherichia coli [Bartling 2008]
- 12 s-1 for (3R)-3-hydroxymyristoyl-[acyl-carrier protein] (pH 7.5, 30°C, mutant enzyme Q236A); Escherichia coli [Bartling 2008]
- 12 s-1 for UDP-3-O-((3R)-3-hydroxymyristoyl)-alpha-D-glucosamine (pH 7.5, 30°C, mutant enzyme Q236A); Escherichia coli [Bartling 2008]
- 17 s-1 for (3R)-3-hydroxymyristoyl-[acyl-carrier protein] (pH 7.5, 30°C, mutant enzyme K46A); Escherichia coli [Bartling 2008]
- 17 s-1 for UDP-3-O-((3R)-3-hydroxymyristoyl)-alpha-D-glucosamine (pH 7.5, 30°C, mutant enzyme K46A); Escherichia coli [Bartling 2008]
- 18 s-1 for (3R)-3-hydroxymyristoyl-[acyl-carrier protein] (pH 7.5, 30°C, mutant enzyme Y47A); Escherichia coli [Bartling 2008]
- 18 s-1 for UDP-3-O-((3R)-3-hydroxymyristoyl)-alpha-D-glucosamine (pH 7.5, 30°C, mutant enzyme Y47A); Escherichia coli [Bartling 2008]
- 23 s-1 for (3R)-3-hydroxymyristoyl-[acyl-carrier protein] (pH 7.5, 30°C, wild-type enzyme); Escherichia coli [Bartling 2008]
- 23 s-1 for UDP-3-O-((3R)-3-hydroxymyristoyl)-alpha-D-glucosamine (pH 7.5, 30°C, wild-type enzyme); Escherichia coli [Bartling 2008]
- 3 s-1 for UDP-3-O-[(3R)-3-hydroxymyristoyl]-alpha-D-glucosamine (pH 8.0, 25°C, recombinant His6-tagged LpxD); Escherichia coli [Jenkins 2012]
- 4.1 s-1 for (3R)-3-hydroxymyristoyl-[acyl-carrier protein] (pH 7.5, 30°C, mutant enzyme F41A); Escherichia coli [Bartling 2008]
- 4.1 s-1 for UDP-3-O-((3R)-3-hydroxymyristoyl)-alpha-D-glucosamine (pH 7.5, 30°C, mutant enzyme F41A); Escherichia coli [Bartling 2008]
- 5.7 s-1 for (3R)-3-hydroxymyristoyl-[acyl-carrier protein] (pH 7.5, 30°C, mutant enzyme K194A); Escherichia coli [Bartling 2008]
- 5.7 s-1 for UDP-3-O-((3R)-3-hydroxymyristoyl)-alpha-D-glucosamine (pH 7.5, 30°C, mutant enzyme K194A); Escherichia coli [Bartling 2008]
- 8.9 s-1 for (3R)-3-hydroxymyristoyl-[acyl-carrier protein] (pH 7.5, 30°C, mutant enzyme R293A); Escherichia coli [Bartling 2008]
- 8.9 s-1 for UDP-3-O-((3R)-3-hydroxymyristoyl)-alpha-D-glucosamine (pH 7.5, 30°C, mutant enzyme R293A); Escherichia coli [Bartling 2008]

kcat/KM:
- 10.7 mM-1 s-1 for (3R)-3-hydroxymyristoyl-[acyl-carrier protein] (pH 7.5, 30°C, mutant enzyme N233A); Escherichia coli [Bartling 2008]
- 1171 mM-1 s-1 for (3R)-3-hydroxymyristoyl-[acyl-carrier protein] (pH 7.5, 30°C, mutant enzyme F41A); Escherichia coli [Bartling 2008]
- 120.3 mM-1 s-1 for (3R)-3-hydroxymyristoyl-[acyl-carrier protein] (pH 7.5, 30°C, mutant enzyme R293A); Escherichia coli [Bartling 2008]
- 1417 mM-1 s-1 for (3R)-3-hydroxymyristoyl-[acyl-carrier protein] (pH 7.5, 30°C, mutant enzyme K46A); Escherichia coli [Bartling 2008]
- 1500 mM-1 s-1 for (3R)-3-hydroxymyristoyl-[acyl-carrier protein] (pH 7.5, 30°C, mutant enzyme K194A); Escherichia coli [Bartling 2008]
- 3600 mM-1 s-1 for (3R)-3-hydroxymyristoyl-[acyl-carrier protein] (pH 7.5, 30°C, mutant enzyme Y47A); Escherichia coli [Bartling 2008]
- 40.4 mM-1 s-1 for (3R)-3-hydroxymyristoyl-[acyl-carrier protein] (pH 7.5, 30°C, mutant enzyme D232A); Escherichia coli [Bartling 2008]
- 429 mM-1 s-1 for (3R)-3-hydroxymyristoyl-[acyl-carrier protein] (pH 7.5, 30°C, mutant enzyme H276A); Escherichia coli [Bartling 2008]
- 7188 mM-1 s-1 for (3R)-3-hydroxymyristoyl-[acyl-carrier protein] (pH 7.5, 30°C, wild-type enzyme); Escherichia coli [Bartling 2008]
- 9.4 mM-1 s-1 for (3R)-3-hydroxymyristoyl-[acyl-carrier protein] (pH 7.5, 30°C, mutant enzyme H239A); Escherichia coli [Bartling 2008]
- 923 mM-1 s-1 for (3R)-3-hydroxymyristoyl-[acyl-carrier protein] (pH 7.5, 30°C, mutant enzyme Q236A); Escherichia coli [Bartling 2008]

Specific activity:
- 7.14 µmol/min/mg (specific activity in the absence of Ca2+); Escherichia coli [Bartling 2008]
- 8.9 µmol/min/mg; Escherichia coli [Bartling 2008]

Function:
- malfunction (enzyme activity of the temperature-sensitive firA mutant RL-25 is reduced to less than 10% of wild-type enzyme); Escherichia coli [Kelly 1993]
- malfunction (lpxD1-null mutant with shorter acyl chains in lipid A is more sensitive to various environmental stresses than Francisella novicida and lpxD2-null mutant); Francisella tularensis subsp. novicida [Yun 2017]
- malfunction (the lpxD1-null mutant is attenuated in C57BL/6 mice and subsequently exhibits protection against a lethal wild-type challenge. The lpxD1-null and lpxD2-null mutant strains show altered antibiotic susceptibility patterns, membrane permeability, but no innate immune responses. The DELTAlpxD1 mutant is more susceptible to antibiotics with diverse mechanisms of action such as chloramphenicol, carbenicillin, ciprofloxacin, erythromycin, rifampin, and vancomycin, whereas the DELTAlpxD2 mutant is only susceptible to carbenicillin and erythromycin); Francisella tularensis subsp. novicida [Li 2012]
- malfunction lpxD mutant is susceptible to vancomycin and teicoplanin; Escherichia coli [Vaara 1999]
- metabolism (Francisella modifies its lipid A structure in response to temperature adaptation by altering the length of the amidelinked acyl chains: 3-OH-C16 at environmental temperature and 3-OH-C18 at mammalian temperature); Francisella tularensis subsp. novicida [Li 2012]
- metabolism (LpxD catalyzes the third step of lipid A biosynthesis, an acyl-acyl carrier protein (ACP)-dependent transfer of a fatty acyl moiety to a UDP-glucosamine core ring, overview); Escherichia coli [Jenkins 2012]
- metabolism (quantitative model of the nine enzyme-catalyzed steps of Escherichia coli lipid A biosynthesis. Biosynthesis regulation occurs through regulated degradation of the LpxC and WaaA enzymes. LpxC, EC 3.5.1.108, is the rate-limiting enzyme if pathway regulation is ignored, but LpxK, EC 2.7.1.130, is the rate-limiting enzyme if pathway regulation is present, as it is in real cells); Escherichia coli [Emiola 2014]
- metabolism (the enzyme is involved in lipid A biosynthesis); Francisella tularensis subsp. novicida [Yun 2017]
- metabolism (the enzyme is involved in lipid A biosynthesis in Gram-negative bacteria); Escherichia coli [Ma 2019]
- metabolism (the enzyme is involved in the lipid A biosynthesis in the plant); Arabidopsis thaliana [Li 2011]
- physiological function (LpxD is essential for survival in Gram-negative bacteria); Escherichia coli [Jenkins 2012]
- physiological function (LpxD is part of the biosynthesis pathway of lipid A and is responsible for transferring 3-hydroxymyristic acid from the R-3-hydroxymyristoyl-acyl carrier protein to the 2-OH group of UDP-3-O-(3-hydroxymyristoyl) glucosamine. The first three enzymes responsible for Gram-negative bacterial cell-wall synthesis, LpxA, LpxC and LpxD, are all present as single copies and are essential for bacterial viability); Pseudomonas aeruginosa [Badger 2011]
- physiological function (a loss-of-expression mutant of lpxD is defective for biofilm formation on biotic and abiotic surfaces. The mutant strain exhibits significantly decreased bacterial attachment to cultured airway epithelial cells, as well as increased bacterial cytotoxicity toward airway cells. Airway cells incubated with the lpxD mutant or with mutant lipid A extracts exhibit decreased IL-8 production and necrosis, respectively); Pseudomonas aeruginosa [Alshalchi 2015]
- physiological function (functional LpxD is essential for bacterial viability, transcriptional control of the lpxD genes, encoding the lipid A-modifying N-acyltransferase enzymes LpxD1/2,and posttranslational control of the LpxD1 and LpxD2 enzymatic activities are involved in the mechanism for temperature-regulated membrane remodeling by LPS/lipid A-level modifications resulting in alterations of membrane fluidity, as well as integrity, that may represent a general paradigm for bacterial membrane adaptation and virulence-state adaptation); Francisella tularensis subsp. novicida [Li 2012]
- physiological function (inactivation of isoform la0512/LpxD1, imparts sensitivity to the host physiological temperature (37°C) and renders the bacteria avirulent in an animal infection model. The LpxD1 mutant displays compromised outer membrane integrity at host physiological temperature, but only minor changes in the lipid A moiety compared to that found in the wild-type strain. An in trans complementation restores the phenotypes to a level comparable to that of the wild-type strain); Leptospira interrogans [Eshghi 2015]
- physiological function (overexpression of UDP-3-O-[3-hydroxylauroyl] glucosamine N-acyltransferase reduces the quorum sensing regulator LasR activity, swarming motility, protease production and virulence without any influence on growth. These effects by PA3646 overexpression are caused by decreased production of quorum sensing signal); Pseudomonas aeruginosa [Yeom 2013]

References:
[Albers 2007] Albers, U.; Tiaden, A.; Spirig, T.; Al Alam, D.; Goyert, S.M.; Gangloff, S.C.; Hilbi, H. Expression of Legionella pneumophila paralogous lipid A biosynthesis genes under different growth conditions (2007), Microbiology, 153, 3817-3829.
[Vaara 1999] Vaara, M.; Nurminen, M. Outer membrane permeability barrier in Escherichia coli mutants that are defective in the late acyltransferases of lipid A biosynthesis (1999), Antimicrob. Agents Chemother., 43, 1459-1462.
[Bartling 2008] Bartling, C.M.; Raetz, C.R. Steady-state kinetics and mechanism of LpxD, the N-acyltransferase of lipid A biosynthesis (2008), Biochemistry, 47, 5290-5302.
[Bartling 2009] Bartling, C.M.; Raetz, C.R. Crystal structure and acyl chain selectivity of Escherichia coli LpxD, the N-acyltransferase of lipid A biosynthesis (2009), Biochemistry, 48, 8672-8683.
[Vuorio 1994] Vuorio, R.; Härkönen, T.; Tolvanen, M.; Vaara, M. The novel hexapeptide motif found in the acyltransferases LpxA and LpxD of lipid A biosynthesis is conserved in various bacteria (1994), FEBS Lett., 337, 289-292.
[Steeghs 1997] Steeghs, L.; Jennings, M.P.; Poolman, J.T.; van der Ley, P. Isolation and characterization of the Neisseria meningitidis lpxD-fabZ-lpxA gene cluster involved in lipid A biosynthesis (1997), Gene, 190, 263-270.
[Bainbridge 2008] Bainbridge, B.W.; Karimi-Naser, L.; Reife, R.; Blethen, F.; Ernst, R.K.; Darveau, R.P. Acyl chain specificity of the acyltransferases LpxA and LpxD and substrate availability contribute to lipid A fatty acid heterogeneity in Porphyromonas gingivalis (2008), J. Bacteriol., 190, 4549-4558.
[Kelly 1993] Kelly, T.M.; Stachula, S.A. Raetz, C.R.; Anderson, M.S.: The firA gene of Escherichia coli encodes UDP-3-O-(R-3-hydroxymyristoyl)-glucosamine N-acyltransferase. The third step of endotoxin biosynthesis (1993), J. Biol. Chem., 268, 19866-19874.
[Buetow 2007] Buetow, L.; Smith, T.K.; Dawson, A.; Fyffe, S.; Hunter, W.N. Structure and reactivity of LpxD, the N-acyltransferase of lipid A biosynthesis (2007), Proc. Natl. Acad. Sci. USA, 104, 4321-4326.
[Badger 2011] Badger, J.; Chie-Leon, B.; Logan, C.; Sridhar, V.; Sankaran, B.; Zwart, P.H.; Nienaber, V. The structure of LpxD from Pseudomonas aeruginosa at 1.3 A resolution (2011), Acta Crystallogr. Sect. F, 67, 749-752.
[Jenkins 2012] Jenkins, R.J.; Dotson, G.D. A continuous fluorescent enzyme assay for early steps of lipid A biosynthesis (2012), Anal. Biochem., 425, 21-27.
[Li 2011] Li, C.; Guan, Z.; Liu, D.; Raetz, C.R. Pathway for lipid A biosynthesis in Arabidopsis thaliana resembling that of Escherichia coli (2011), Proc. Natl. Acad. Sci. USA, 108, 11387-11392.
[Li 2012] Li, Y.; Powell, D.A.; Shaffer, S.A.; Rasko, D.A.; Pelletier, M.R.; Leszyk, J.D.; Scott, A.J.; Masoudi, A.; Goodlett, D.R.; Wang, X.; Raetz, C.R.; Ernst, R.K. LPS remodeling is an evolved survival strategy for bacteria (2012), Proc. Natl. Acad. Sci. USA, 109, 8716-8721.
[Badger 2013] Badger, J.; Chie-Leon, B.; Logan, C.; Sridhar, V.; Sankaran, B.; Zwart, P.H.; Nienaber, V. Structure determination of LpxD from the lipopolysaccharide-synthesis pathway of Acinetobacter baumannii (2013), Acta Crystallogr. Sect. F, 69, 6-9.
[Alshalchi 2015] Alshalchi, S.A.; Anderson, G.G. Expression of the lipopolysaccharide biosynthesis gene lpxD affects biofilm formation of Pseudomonas aeruginosa (2015), Arch. Microbiol., 197, 135-145.
[Yeom 2013] Yeom, D.H.; Kim, S.K.; Lee, M.N.; Lee, J.H. Pleiotropic effects of acyltransferases on various virulence-related phenotypes of Pseudomonas aeruginosa (2013), Genes Cells, 18, 682-693.
[Eshghi 2015] Eshghi, A.; Henderson, J.; Trent, M.S.; Picardeau, M. Leptospira interrogans lpxD homologue is required for thermal acclimatization and virulence (2015), Infect. Immun., 83, 4314-4321.
[Jenkins 2014] Jenkins, R.J.; Heslip, K.A.; Meagher, J.L.; Stuckey, J.A.; Dotson, G.D. Structural basis for the recognition of peptide RJPXD33 by acyltransferases in lipid A biosynthesis (2014), J. Biol. Chem., 289, 15527-15535.
[Masoudi 2014] Masoudi, A.; Raetz, C.R.; Zhou, P.; Pemble, C.W. Chasing acyl carrier protein through a catalytic cycle of lipid A production (2014), Nature, 505, 422-426.
[Emiola 2014] Emiola, A.; George, J.; Andrews, S.S. A complete pathway model for lipid A biosynthesis in Escherichia coli (2014), PLoS ONE, 10, e0121216.
[Ma 2019] Ma, X.; Prathapam, R.; Wartchow, C.; Chie-Leon, B.; Ho, C.M.; De Vicente, J.; Han, W.; Li, M.; Lu, Y.; Ramurthy, S.; Shia, S.; Steffek, M.; Uehara, T. Structural and biological basis of small molecule inhibition of Escherichia coli LpxD acyltransferase essential for lipopolysaccharide biosynthesis (2019), ACS Infect. Dis., 6, 1480-1489 .
[Yun 2017] Yun, J.; Wang, X.; Zhang, L.; Li, Y. Effects of lipid A acyltransferases on the pathogenesis of F. novicida (2017), Microb. Pathog., 109, 313-318 .